Schematic representation of engineering Synechocystis 6803 for production of limonene
Metabolic engineering of the pentose phosphate pathway for enhanced limonene production in the cyanobacterium Synechocystis sp. PCC 6803. Po-Cheng Lin, et al. Sci Rep. 2017;7:17503. PMC5727528, F1

Schematic representation of engineering Synechocystis 6803 for production of limonene. Codon-optimized limonene synthases from Mentha spicata and Citrus limon were heterologously expressed in Synechocystis 6803 to produce S-limonene and R-limonene, respectively. The limonene biosynthetic pathway was optimized by overexpressing genes in the pentose phosphate (PP) pathway and a geranyl diphosphate synthase from Abies grandis. G3P, glyceraldehyde 3-phosphate; MEP, methylerythritol-4-phosphate; IPP, isopentenyl diphosphate; DMAPP, dimethylallyl diphosphate; GPP, geranyl diphosphate; lims, limonene synthase; gpps, geranyl diphosphate synthase.

Candidate Homo sapiens genes, from OCR of the figure and alias matching: INPP5E
